Organism: Legionella pneumophila (strain Lens)

Sub-pathway: N-acetyl-alpha-D-glucosamine 1-phosphate from alpha-D-glucosamine 6-phosphate (route II)
Step 2 of 2: Bifunctional protein GlmU, gene glmU (lpl2788), UniProt Q5WST8, EC 2.7.7.23, 2.3.1.157
  alpha-D-glucosamine 1-phosphate + acetyl-CoA = N-acetyl-alpha-D-glucosamine 1-phosphate + CoA + H(+) [RHEA:13725]
  N-acetyl-alpha-D-glucosamine 1-phosphate + UTP + H(+) = UDP-N-acetyl-alpha-D-glucosamine + diphosphate [RHEA:13509]
  Cofactors: Mg(2+)
  Location: Cytoplasm
  Evidence for the pathway: by sequence model

Sub-pathway: UDP-N-acetyl-alpha-D-glucosamine from N-acetyl-alpha-D-glucosamine 1-phosphate
Step 1 of 1: Bifunctional protein GlmU, gene glmU (lpl2788), UniProt Q5WST8, EC 2.7.7.23, 2.3.1.157
  alpha-D-glucosamine 1-phosphate + acetyl-CoA = N-acetyl-alpha-D-glucosamine 1-phosphate + CoA + H(+) [RHEA:13725]
  N-acetyl-alpha-D-glucosamine 1-phosphate + UTP + H(+) = UDP-N-acetyl-alpha-D-glucosamine + diphosphate [RHEA:13509]
  Cofactors: Mg(2+)
  Location: Cytoplasm
  Evidence for the pathway: by sequence model

Pathway: UDP-N-acetyl-alpha-D-glucosamine biosynthesis (nucleotide-sugar biosynthesis) in Legionella pneumophila (strain Lens).
